Organism: Zea mays (Maize)

Sub-pathway: L-isoleucine from 2-oxobutanoate
Step 1 of 4: Acetolactate synthase 1, chloroplastic, gene ALS1, UniProt Q41768, EC 2.2.1.6
  2 pyruvate + H(+) = (2S)-2-acetolactate + CO2 [RHEA:25249]
  Cofactors: Mg(2+), thiamine diphosphate
  Location: Plastid, chloroplast
Step 1 of 4: Acetolactate synthase 2, chloroplastic, gene ALS2, UniProt Q41769, EC 2.2.1.6
  2 pyruvate + H(+) = (2S)-2-acetolactate + CO2 [RHEA:25249]
  Cofactors: Mg(2+), thiamine diphosphate
  Location: Plastid, chloroplast

Pathway: L-isoleucine biosynthesis (amino-acid biosynthesis) in Zea mays (Maize).
